2-methylketone biosynthesis

Organisms with evidence: Lycopersicon hirsutum glabratum, Solanum, Solanum habrochaites, Solanum lycopersicum
Source: MetaCyc

Steps:
1. a 3-oxotetradecanoyl-[acp] + H2O => 3-oxo-myristate + a soluble [acyl-carrier protein] + H+ (EC 3.1.2.-; RXN-15280)
   enzyme: 3-oxo-myristoyl-ACP hydrolase, gene not recorded (protein 3-oxoacyl-CoA hydrolase)
   enzyme: 3-oxo-myristoyl-ACP hydrolase [Solanum lycopersicum], encoded by MKS2
   enzyme: 3-oxo-myristoyl-ACP hydrolase [Lycopersicon hirsutum], encoded by MKS2 (E0YCS3); located in chloroplast
2. 3-oxo-myristate + H+ => 2-tridecanone + CO2 (EC 4.1.1.56; RXN-11669)
   enzyme: 3-oxo-myristate decarboxylase [Lycopersicon hirsutum], encoded by MKS1 (E0YCS2); located in chloroplast
3. a 3-oxohexadecanoyl-[acp] + H2O => 3-oxo-palmitate + a soluble [acyl-carrier protein] + H+ (EC 3.1.2.-; RXN-15282)
   enzyme: 3-oxo-hexadecanoyl-ACP hydrolase [Lycopersicon hirsutum], encoded by MKS2 (E0YCS3); located in chloroplast
4. 3-oxo-palmitate + H+ => 2-pentadecanone + CO2 (EC 4.1.1.56; RXN-15283)
   enzyme: 3-oxo-palmitate decarboxylase [Lycopersicon hirsutum], encoded by MKS1 (E0YCS2); located in chloroplast
5. a 3-oxododecanoyl-[acp] + H2O => 3-oxo-dodecanoate + a soluble [acyl-carrier protein] + H+ (EC 3.1.2.-; RXN-15281)
   enzyme: 3-oxo-dodecanoyl-ACP hydrolase [Lycopersicon hirsutum], encoded by MKS2 (E0YCS3); located in chloroplast
6. 3-oxo-dodecanoate + H+ => 2-undecanone + CO2 (EC 4.1.1.56; 3-OXOLAURATE-DECARBOXYLASE-RXN)
   enzyme: 3-oxo-dodecanoate decarboxylase [Lycopersicon hirsutum], encoded by MKS1 (E0YCS2); located in chloroplast

Genes (2): MKS2, MKS1

Identifier: PWY-6585
Synonyms: methyl ketone biosynthesis
Pathway class: Metabolic Clusters; Plant Hormone Biosynthesis; Toxin Biosynthesis
Expected taxonomic range: Solanum
Expected taxonomic range: Solanum
References: PMID 14560395, 19801397, 10737735, 15772286, 22038610, 20605911

Summary:
2-tridecanone is an aliphatic methyl ketone that is naturally occurring in plants, where it can play a role as both a pheromone and insecticide [PMID 14560395]. The methyl ketone biosynthetic pathway was characterized in tomato plants, specifically Solanum habrochaites, from which two key genes ShMKS1 and ShMKS2 were identified that were required for methyl ketone synthesis from fatty acid intermediates [PMID 20605911]. ShMKS1 is purported to hydrolyze a β-ketoacyl ACP to generate a β-keto acid, and ShMKS2 may decarboxylate the β-keto acid to a methyl ketone. More specifically, ShMKS2 and ShMKS1, heterologously expressed in E. coli and shown to work in sequence produced a variety of 2-methylketones such as 2-tridecanone, 2-undecanone and 2-pentadecanone [PMID 15772286, 20605911, 19801397].

The (C7- C15) methylketones are natural insecticides/pesticides and the biochemical pathways underlying the production of these toxins have been studied in tomato plants [PMID 15772286]. Solanum habrochaites accumulates methyl ketones in specific glandular trichomes and these cause mortality to insect pests such as the spider mites. Methyl ketones (MK) are abundantly present in the wild species Lycospersicum hirsutum (synonym Solanum habrochaites) and in significant lower concentrations in the domesticated species Solanum lycopersicum [PMID 15772286] which has prompted research that made those species the subject of breeding experiments to isolate the respective genes and improve the defense mechanism in the cultivated varieties [PMID 10737735]. Interspecific populations derived from crosses of wild and cultivated tomato species were used and experiments were carried out to analyze the morphological basis for accumulation of MK's in certain types of trichomes as well as to study the chemical composition of the methylketones. The wild-type species had larger numbers of Type VI glandular trichomes on the leaf surfaces where methylketones accumulated. The cultivated species had fewer such trichomes and almost no accumulation of MK's of chain length C7 -C15.

With application to biofuel production, this pathway has recently been engineered into E.coli to overproduce saturated and monounsaturated C11- C15 methyl ketones, see methyl ketone biosynthesis [PMID 22038610].
